Diflunisal
Homo sapiens, Comparative Toxicogenomics Database, MeSH D004061

Diflunisal results in increased expression of mRNA:
- FOS (PMID 12730611)

Diflunisal affects the expression of mRNA:
- HLA-A (PMID 25811541)

Diflunisal binds to protein mutant form:
- TTR (PMID 17701470)

Diflunisal results in decreased activity of protein:
- UGT1A1 (PMID 15593333)

Interactions in context:
- [Diflunisal binds to TTR protein mutant form] which results in decreased susceptibility to Urea (PMID 17701470)
- Diflunisal results in increased stability of [TTR protein binds to TTR protein binds to TTR protein binds to TTR protein] (PMID 27093678)
- UGT1A10 protein results in increased glucuronidation of Diflunisal (PMID 15117964)
- UGT1A3 protein results in increased glucuronidation of Diflunisal (PMID 15117964)
- UGT1A7 protein results in increased glucuronidation of Diflunisal (PMID 15117964)
- UGT1A8 protein results in increased glucuronidation of Diflunisal (PMID 15117964)
- Diflunisal inhibits the reaction [UGT2B7 protein results in increased chemical synthesis of aldosterone 18-glucuronide] (PMID 19740398)
- Diflunisal inhibits the reaction [UGT2B7 protein results in increased glucuronidation of Aldosterone] (PMID 19740398)
- UGT2B7 protein alternative form results in increased glucuronidation of Diflunisal (PMID 8423545)
- UGT2B7 protein results in increased glucuronidation of Diflunisal (PMID 8517101)

Effects on cell and tissue processes:
- [Diflunisal results in increased stability of [TTR protein binds to TTR protein binds to TTR protein binds to TTR protein]] inhibits the reaction [TTR protein results in decreased cellular metabolic process], in Neurons, Cell Line, Tumor (PMID 27093678)
